Organism: Arabidopsis thaliana
Source: ATRM (Arabidopsis Transcriptional Regulatory Map)

Activated targets (5):
- XTH33 (AT1G10550), xyloglucan:xyloglucosyl transferase 33: PMID 14966217
- SEP3 (AT1G24260), K-box region and MADS-box transcription factor family protein: PMID 14966217
- XTR4 (AT1G32170), xyloglucan endotransglucosylase/hydrolase 30: PMID 14966217
- XTH16 (AT3G23730), xyloglucan endotransglucosylase/hydrolase 16: PMID 14966217
- XTR7 (AT4G14130), xyloglucan endotransglucosylase/hydrolase 15: PMID 14966217

Regulon: TIFY1 regulon
Regulator gene: AT4G24470, GATA-type zinc finger protein with TIFY domain-containing protein
